CGAS‐STING pathway
The Role and Therapeutic Potential of the cGAS‐STING Signaling Pathway in Alzheimer's Disease. Xue Li, et al. Brain Behav. 2025 Dec;15(12). PMC12696341, F1

Overview of the cGAS‐STING pathway. When exogenous DNA invasion (such as DNA viruses) and cell damage lead to the accumulation of endogenous DNA, it binds to free cGAS in the cytoplasm. Activated cGAS synthesizes cGAMP through guanosine triphosphate (GTP) and adenosine triphosphate (ATP). cGAMP binds to STING on the endoplasmic reticulum (ER), promoting the transport of STING to the Golgi apparatus through COPII and the intermediate compartment of the ER‐Golgi apparatus (ERGIC), and facilitating the phosphorylation of TBK1. The phosphorylation of TBK1 exerts its function by promoting the migration of IRF3 and NF‐κB to the nucleus to trigger type I interferon transcription and activate inflammatory pathways. The cGAS‐STING signaling pathway can induce pyroptosis by activating NLRP3. STING signaling can promote apoptosis by facilitating the phosphorylation of IRE1α. In addition, phosphorylated IRF3 directly interacts with BAX to promote apoptosis (by Figdraw)

Possible Homo sapiens genes, matched automatically to the figure's text: CGAS, NLRP3, BAX, IRF3, TNF
